Heterotrimeric G protein complex (GNAI1, GNB3, GNG10)
Homo sapiens, CORUM

Synonyms: GNAI1-GNB3-GNG10 complex; G protein alpha-beta-gamma trimer; G-protein alphai1-beta3-gamma10 complex
Functions: heterotrimeric G-protein complex; signal transduction; regulation of G protein-coupled receptor signaling pathway
Cell line: Sf9 cells
Purification: coimmunoprecipitation
Reference: PMID 25733868

Subunits (3):
- GNG10 (G protein subunit gamma 10): Guanine nucleotide-binding protein G(I)/G(S)/G(O) subunit gamma-10
- GNAI1 (G protein subunit alpha i1): Guanine nucleotide-binding protein G(i) subunit alpha-1
- GNB3 (G protein subunit beta 3): Guanine nucleotide-binding protein G(I)/G(S)/G(T) subunit beta-3
